EC 5.6.2.4: DNA 3'-5' helicase (BRENDA) (part 1 of 7)
KEGG pathways: Pyrimidine metabolism
MetaCyc pathways: UTP and CTP dephosphorylation I; pyrimidine deoxyribonucleotides biosynthesis from CTP; pyrimidine deoxyribonucleotides de novo biosynthesis I; pyrimidine deoxyribonucleotides de novo biosynthesis III; pyrimidine deoxyribonucleotides de novo biosynthesis IV

Protein:
- Hepacivirus C, Pisum sativum, Homo sapiens, Methanothermobacter thermautotrophicus, Bos taurus, Drosophila melanogaster, Bacillus cereus, Plasmodium falciparum, Sulfolobus acidocaldarius, Mycobacterium tuberculosis, Saccharolobus solfataricus, Saccharolobus solfataricus P2, Sulfurisphaera tokodaii, Sulfolobus acidocaldarius DSM 639, Plasmodium falciparum 3D7C8, Escherichia coli, Caenorhabditis elegans, Saccharomyces cerevisiae [Frick 2007, Tuteja 1996, Phan 2003, Karow 1997a, Sakakibara 2009, Turchi 1992, Tuteja 1995, Ozsoy 2001, Ozsoy 2003, Samuels 2009, Suntornthiticharoen 2006a, Mukovnya 2008, Quaiser 2008, Balasingham 2012, Jiang 2007b, Hong 2012, Guo 2010, De Felice 2003, Pucci 2004, Rothenberg 2007, Constantinesco 2004, Barry 2007, Blackwood 2012, Li 2019, Bokhari 2019]
- further papers [Karow 1997b, Capp 2009, Takata 2013, Suntornthiticharoen 2006b, Jung 2014, Georgescu 2017]
- Escherichia coli UvrB (EcUvrB) binds weakly to undamaged DNA and has no ATPase activity. EcUvrB does not possess DNA unwinding activity; no activity in Escherichia coli [Thakur 2016]
- i.e. Sulfolobus solfataricus; Saccharolobus solfataricus [De Falco 2018]
- A0A0F7RI68; Bacillus anthracis [Naqvi 2003]
- addA (P23478); Bacillus subtilis, Bacillus subtilis 168 [Bhattacharyya 2014]
- E1 (P04014); human papillomavirus 11 [Dixon 2000, Chojnacki 2018]
- hel308 (D0KN27); Saccharolobus solfataricus, Saccharolobus solfataricus 98/2 [Richards 2008]
- hel308 (O73946); Pyrococcus furiosus [Oyama 2009]
- hel308 (P0DMI1); Archaeoglobus fulgidus, Archaeoglobus fulgidus ATCC 49558 [Bhattacharyya 2014]
- hel308 (Q974S1); Sulfurisphaera tokodaii, Sulfurisphaera tokodaii DSM 16993 [Li 2008]
- herA (Q96YR7); Sulfurisphaera tokodaii, Sulfurisphaera tokodaii 7 [Zhang 2008]
- HFM1 (P51979); Saccharomyces cerevisiae [Nakagawa 2001]
- HMI1 (Q12039); Saccharomyces cerevisiae [Monroe 2005]
- HRQ1 (Q05549); Saccharomyces cerevisiae, Saccharomyces cerevisiae ATCC 204508 [Nickens 2018]
- MCM (Q9UXG1); Saccharolobus solfataricus, Saccharolobus solfataricus P2 [Sakakibara 2009, Jiang 2007a, Liew 2011, Brewster 2010, Carpentieri 2002, Pucci 2004, Moreau 2007, McGeoch 2005, Liu 2008, Graham 2011, Brewster 2008, Miller 2014]
- MCM3 (Q9FL33); Arabidopsis thaliana [Rizvi 2016]
- mcm6 (Q8H1A3); Pisum sativum [Dang 2011, Tran 2011]
- MPH1 (P40562); Saccharomyces cerevisiae [Prakash 2005]
- pcrA (P56255); Geobacillus stearothermophilus [Toseland 2009, Bhattacharyya 2014]
- pcrA (Q8DPU8); Streptococcus pneumoniae [Ruiz-Maso 2006]
- PF3D7_0514100 (Q8I3W6); Plasmodium falciparum [Shankar 2007]
- PF3D7_0807100 (Q8IAR1); Plasmodium falciparum [Chauhan 2017]
- PF3D7_0918600 (Q8I2W7) (a multi-drug resistant strain); Plasmodium falciparum [Suntornthiticharoen 2014]
- priA (P17888); Escherichia coli [Windgassen 2016]
- recG (Q9WY48); Thermotoga maritima [Singleton 2001]
- recQ (P15043); Escherichia coli [Bernstein 2003, Bagchi 2018]
- RECQL (P46063); Homo sapiens [Pike 2009]
- RECQL (P46063), BLM (P54132); Homo sapiens [Bhattacharyya 2014]
- RECQL4 (O94761); Homo sapiens [Ng 2015]
- Recql4 (Q75NR7); Mus musculus [Ng 2015]
- RECQL4A (Q8L840); Arabidopsis thaliana [Schroepfer 2014]
- Recql5 (Q8VID5); Mus musculus [Ohhata 2001]
- RECQSIM (Q9FT69) (Columbia); Arabidopsis thaliana [Bagherieh-Najjar 2003]
- Rep52 (Q89270); adeno-associated virus 2 [Smith 1998]
- SGS1 (P35187); Saccharomyces cerevisiae [Bennett 1998]
- SSO0112 (P95949); Saccharolobus solfataricus, Saccharolobus solfataricus P2 [De Felice 2007]
- uvrB (P9WFC7); Mycobacterium tuberculosis, Mycobacterium tuberculosis H37Rv [Thakur 2016]
- uvrD (O24736); Thermus thermophilus HB8 [Collins 2003]
- uvrD (P03018); Escherichia coli [Matson 1986, Bhattacharyya 2014]
- uvrD2 (P9WMP9); Mycobacterium tuberculosis, Mycobacterium tuberculosis H37Rv [Curti 2006]
- WRN (Q14191); Homo sapiens [Sidorova 2008, Brosh 2002]
- wrn-1 (Q19546); Caenorhabditis elegans [Hyun 2008]

Natural substrates and products:
- DNA replicase E1 is conferring processivity to cellular DNA polymerase epsilon by directly tethering pol epsilon to the DNA parental strand and towing epsilon behind the E1 helicase as the replication fork progresses. The stimulation of pol epsilon by PV E1 is helicase-specific and dependent on ATP hydrolysis; human papillomavirus 11 [Chojnacki 2018]
- Hel112 physically interacts with the Saccharolobus solfataricus DNA topoisomerase SsTop3, and the two enzymes show synergic and opposing activities. SsTop3 inhibits the Hel112 helicase activity on Holliday junctions and stimulates formation and stabilization of such structures; Saccharolobus solfataricus [De Falco 2018]
- the enzyme efficiently unwinds partial duplex DNA substrate in a 3' to 5' direction, but the enzyme cannot unwind substrates with both 5' and 3' overhangs, those with a 5' overhang, or blunt-ended DNA duplexes. Unwinding of DNA helicase activity is driven by the hydrolysis of ATP. The helicase reaction requires the presence of ATP as a cofactor, although dATP supports the unwinding at 89% of the efficiency of ATP; Plasmodium falciparum [Suntornthiticharoen 2014]
- ATP + H2O -> ADP + phosphate; Pisum sativum, Geobacillus stearothermophilus, Saccharolobus solfataricus, Plasmodium falciparum, Arabidopsis thaliana, Escherichia coli, Homo sapiens, Archaeoglobus fulgidus, Bacillus subtilis, Bacillus subtilis 168, Archaeoglobus fulgidus ATCC 49558, Mycobacterium tuberculosis, Mycobacterium tuberculosis H37Rv, Saccharomyces cerevisiae, Saccharomyces cerevisiae ATCC 204508, human papillomavirus 11, Mus musculus [Phan 2003, Toseland 2009, Rothenberg 2007, Suntornthiticharoen 2014, Schroepfer 2014, Bhattacharyya 2014, Thakur 2016, De Falco 2018, Nickens 2018, Chojnacki 2018, Bagchi 2018, Ng 2015, Rizvi 2016]
- ATP + H2O -> ADP + phosphate (3'-5' helicase activity. WRN helicase is involved in preserving DNA integrity during replication. It is proposed that WRN helicase can function in coordinating replication fork progression with replication stress-induced fork remodeling); Homo sapiens [Sidorova 2008]
- ATP + H2O -> ADP + phosphate (DNA helicase Hmi1p is involved in the maintenance of mitochondrial DNA); Saccharomyces cerevisiae [Monroe 2005]
- ATP + H2O -> ADP + phosphate (PcrA is a chromosomally encoded DNA helicase of gram-positive bacteria involved in replication of rolling circle replicating plasmids); Streptococcus pneumoniae [Ruiz-Maso 2006]
- ATP + H2O -> ADP + phosphate (an aromatic-rich loop couples DNA binding and ATP hydrolysis in the PriA DNA helicase); Escherichia coli [Windgassen 2016]
- ATP + H2O -> ADP + phosphate (catalytic DNA helicase activity is coupled with NTPase and is stimulated by ATP); Hepacivirus C [Mukovnya 2008]
- ATP + H2O -> ADP + phosphate (during chromosomal DNA replication, the replicative helicase unwinds the duplex DNA to provide the single-stranded DNA substrate for the polymerase. In archaea, the replicative helicase is the minichromosome maintenance complex. The enzyme utilizes the energy of ATP hydrolysis to translocate along one strand of the duplex and unwind the complementary strand); Methanothermobacter thermautotrophicus, Saccharolobus solfataricus [Sakakibara 2009]
- ATP + H2O -> ADP + phosphate (helicase UvrD protein plays an important role in nucleotide excision repair, mismatch repair, rolling circular plasmid replication, and in DNA replication); Thermus thermophilus HB8 [Collins 2003]
- ATP + H2O -> ADP + phosphate (helicases play an essential role in nearly all the nucleic acid metabolic processes, catalyzing the transient opening of the duplex nucleic acids in an ATP-dependent manner); Plasmodium falciparum [Shankar 2007]
- ATP + H2O -> ADP + phosphate (involved in DNA recombination, repair and genome stability maintenance); Arabidopsis thaliana [Bagherieh-Najjar 2003]
- ATP + H2O -> ADP + phosphate (meiosis-specific MER3 protein is required for crossing over, which ensures faithful segregation of homologous chromosomes at the first meiotic division); Saccharomyces cerevisiae [Nakagawa 2001]
- ATP + H2O -> ADP + phosphate (the DNA-dependent ATPase utilizes the energy from ATP hydrolysis to unwind double-stranded DNA. The enzyme unwinds two important intermediates of replication/repair, a 5'-ssDNA flap substrate and a synthetic replication fork. The enzyme is able to translocate on the lagging strand of the synthetic replication fork to unwind duplex ahead of the fork. For the 5'-flap structure, the enzyme specifically displaces the 5'-flap oligonucleotide, suggesting a role of the enzyme in Okazaki fragment processing. The ability of the enzyme to target DNA replication/repair intermediates may be relevant to its role in genome stability maintenance); Homo sapiens [Brosh 2002]
- ATP + H2O -> ADP + phosphate (the Hjm protein is essential for cell viability. The StoHjc protein regulates the helicase activity of StoHjm by inducing conformation change of the enzyme. Hjm/Hjc mediated resolution of stalled replication forks is of crucial importance in archaea. A tentative pathway with which Hjm/Hjc interaction could have occurred at stalled replication forks is discussed); Sulfurisphaera tokodaii [Hong 2012]
- ATP + H2O -> ADP + phosphate (the ability of CeWRN-1 to unwind DNA structures may improve the access for DNA repair and replication proteins that are important for preventing the accumulation of abnormal structures, contributing to genomic stability); Caenorhabditis elegans [Hyun 2008]
- ATP + H2O -> ADP + phosphate (the enzyme physically interacts with StoHjc, the Holliday junction-specific endonuclease from Sulfolobus tokodaii. The unwinding activity of the helicase (StoHjm) is inhibited by StoHjc in vitro. These results may suggest that the Hjm/Hel308 family helicases, in association with Hjc endonucleases, are involved in processing of stalled replication forks); Sulfurisphaera tokodaii, Sulfurisphaera tokodaii DSM 16993 [Li 2008]
- ATP + H2O; comment, then products: the archaeal Rad50-Mre11 complex might act in association with a 5' to 3' exonuclease (NurA) and a bipolar DNA helicase indicating a probable involvement in the initiation step of homologous recombination ADP + phosphate; Sulfolobus acidocaldarius, Sulfolobus acidocaldarius DSM 639 [Constantinesco 2004]
- ATP + H2O; comment, then products: the C-terminal portion of hepatitis C virus nonstructural protein 3 (NS3) forms a three domain polypeptide that possesses the ability to travel along RNA or single-stranded DNA (ssDNA) in a 3’ to 5’ direction. Driven by the energy of ATP hydrolysis, this movement allows the protein to displace complementary strands of DNA or RNA ADP + phosphate; Hepacivirus C [Frick 2007]

Substrates and products:
- HPV E1 physically interacts with DNA polymerases epsilon and delta. The stimulation of pol epsilon by PV E1 is helicase-specific and dependent on ATP hydrolysis. HPV E1 does not stimulate Escherichia coli DNA polymerase I or human pol delta; human papillomavirus 11 [Chojnacki 2018]
- MCM3 binds ATP and possess ATPase and ATP-dependent helicase activities. AtMCM3 shows a greater unwinding activity with 5' forked partial DNA duplex substrate as compared to 3' forked and non-forked substrates. ATP and magnesium ion are indispensable for its DNA helicase activity. Specifically, ATP and dATP are the preferred nucleotides for its unwinding activity. The directionality of the AtMCM3 is in 3' to 5' direction. The helicase activity is determined by strand displacement assay using oligomeric ds DNA substrate. Other nucleotides such as CTP, GTP, UTP, dCTP, dGTP, and dTTP do not support DNA unwinding by AtMCM3. Thus, the AtMCM3 specifically utilizes only ATP or dATP for the in vitro helicase activity; Arabidopsis thaliana [Rizvi 2016]
- Mtb XPB efficiently catalyzes DNA unwinding. Enzyme requires a DNA substrate with a 39 overhang of 15 nucleotides or more. Enzyme is not active on substrates containing a 39 RNA tail. Mtb XPB efficiently catalyzes ATP-independent annealing of complementary DNA strands; Mycobacterium tuberculosis [Balasingham 2012]
- Mycobacterium tuberculosis UvrB (MtUvrB) possesses intrinsic ATPase activity that is greatly stimulated by both single- and double-stranded DNA. MtUvrB binds to DNA in a structure-dependent manner. MtUvrB substrate specificity is analyzed, revealing that it associates preferentially with single-stranded DNA, duplexes with 3' or 5' overhangs, and linear duplex DNA with splayed arms. MtUvrB possesses DNA unwinding activity characteristic of an ATP-dependent DNA helicase. The helicase activity of MtUvrB proceeds in the 3' to 5' direction and is strongly modulated by a nontranslocating 5' single-stranded tail, indicating that in addition to the translocating strand it also interacts with the 5' end of the substrate. The fraction of DNA unwound by MtUvrB decreases significantly as the length of the duplex increases: it fails to unwind duplexes longer than 70 bp. No or poor activity with GTP, dGTP, CTP, dCTP, UTP, dUTP, ATPgammaS, and AMP-PNP; Mycobacterium tuberculosis, Mycobacterium tuberculosis H37Rv [Thakur 2016]
- Saccharomyces cerevisiae Hrq1 and Pif1 DNA helicases synergistically modulate telomerase activity in vitro. The helicases alone have equal-but-opposite biphasic effects on telomerase, with Hrq1 stimulating activity at high concentrations. When the helicases are combined in reactions, they synergistically inhibit or stimulate telomerase activity depending on which helicase is catalytically active. Hrq1 affects telomerase activity by a different mechanism than Pif1. The in vitro helicase activity of Hrq1 is decreased about 4fold when unwinding a fork substrate with an RNA-DNA hybrid duplex region relative to a DNA-DNA duplex. Hrq1 has only subtle effects on telomerase activity on a 15-to-30-nt substrate, but on a long (50 nt) primer. Lower concentrations of Hrq1 slightly inhibit telomerase activity, but significant stimulation occurs at higher Hrq1 concentrations; Saccharomyces cerevisiae, Saccharomyces cerevisiae ATCC 204508 [Nickens 2018]
- no helicase activity is observed with UTP, dCTP or dTTP, low levels of helicase activity is observed with dGTP; adeno-associated virus 2 [Smith 1998]
- the enzyme has DNA-dependent ATPase activity and helicase activity that proceeds in the 3'-5' direction and needs at least five 3' overhanging nucleotides. The enzyme is also able to unwind DNA structures including D-loops and Holliday junctions. The enzyme does not unwind blunt-ended DNA duplexes; Caenorhabditis elegans [Jung 2014]
- the enzyme has a DNA-dependent ATPase activity and is a 3'-5' DNA helicase dependent on hydrolysis of ATP. The enzyme can unwind substrate with a single-stranded region 3' but not 5' of a double-stranded region, and can also anneal complementary single strands. The enzyme shows no activity in the absence of nucleotide cofactor or in the presence of ADP or the nonhydrolyzable homolog AMPPNP; Drosophila melanogaster [Capp 2009]
- the enzyme is inefficient in in vitro replication of pT181, and perhaps as a consequence, this plasmid can not be established in Streptococcus pneumoniae; Streptococcus pneumoniae [Ruiz-Maso 2006]
- the helicase is capable of unwinding DNA substrates coated with various proteins, including histones, transcription inhibitors, and the transcription initiation complex. Thus, the helicase can displace at least some of the proteins associated with chromatin; Methanothermobacter thermautotrophicus [Sakakibara 2009]
- the helicase translocates 3'-5' along the leading-strand template. The enzyme does not bind a 16-mer 5' (CCGA)4 ssDNA tail; Saccharomyces cerevisiae [Georgescu 2017]
- the purified enzyme is unable to unwind blunt-ended duplex DNA substrate or 31-mer partial duplex substrate with hanging tail at 5'- or 3'-end; Plasmodium falciparum [Suntornthiticharoen 2006b]
- usage of a four-stranded DNA substrate; Escherichia coli [Windgassen 2016]
- 2'(3')-O-(N-methylanthraniloyl)ATP + H2O -> 2'(3')-O-(N-methylanthraniloyl)ADP + phosphate (the fluorescent ATP analogue is used throughout all experiments to provide a complete ATPase cycle for a single nucleotide species); Geobacillus stearothermophilus [Toseland 2009]
- ATP + H2O -> ADP + phosphate; Thermotoga maritima, Escherichia coli, Mus musculus, Plasmodium falciparum, Saccharolobus solfataricus, Saccharolobus solfataricus 98/2, Arabidopsis thaliana, Homo sapiens, human papillomavirus 11, Saccharomyces cerevisiae, Mycobacterium tuberculosis, Saccharolobus solfataricus P2 [Singleton 2001, Bernstein 2003, Ohhata 2001, Shankar 2007, Richards 2008, Bagherieh-Najjar 2003, Pike 2009, Dixon 2000, Monroe 2005, Balasingham 2012, Brewster 2008, Windgassen 2016]
- ATP + H2O -> ADP + phosphate (3'-5' helicase activity); Homo sapiens [Sidorova 2008]
- ATP + H2O -> ADP + phosphate (ATP is the most active NTP. DNA helicase unwinds DNA unidirectionally from 3 to 5. DNA helicase can unwind a 17-bp duplex whether it has unpaired single-stranded tails at both the 5 end and 3 end, at the 5 end or at the 3 end only, or at neither end. However, it fails to act on a blunt-ended 17-bp duplex DNA); Pisum sativum [Tuteja 1996]
- ATP + H2O -> ADP + phosphate (ATP-dependent 3' to 5' helicase capable of unwinding a variety of DNA structures such as forked duplexes, Holliday junctions, bubble substrates, D-loops, and flap duplexes, and 3'-tailed duplex substrates); Caenorhabditis elegans [Hyun 2008]
- ATP + H2O -> ADP + phosphate (ATP-dependent 3'-5' DNA helicase activity in vitro. Preferentially acts on DNA duplexes containing a 5'-tail); Saccharolobus solfataricus, Saccharolobus solfataricus P2 [Carpentieri 2002]
- ATP + H2O -> ADP + phosphate (ATP-dependent 3'-5' helicase activity. During chromosomal DNA replication, the replicative helicase unwinds the duplex DNA to provide the single-stranded DNA substrate for the polymerase. In archaea, the replicative helicase is the minichromosome maintenance complex. The enzyme utilizes the energy of ATP hydrolysis to translocate along one strand of the duplex and unwind the complementary strand. ATP binding enhances DNA binding by the helicase. ATPase activity is substantially enhanced in presence of DNA. MCM protein binds DNA ends better than long circular substrates); Methanothermobacter thermautotrophicus [Sakakibara 2009]
- ATP + H2O -> ADP + phosphate (ATP-dependent 3'-5' helicase activity. During chromosomal DNA replication, the replicative helicase unwinds the duplex DNA to provide the single-stranded DNA substrate for the polymerase. In archaea, the replicative helicase is the minichromosome maintenance complex. The enzyme utilizes the energy of ATP hydrolysis to translocate along one strand of the duplex and unwind the complementary strand. Very limited stimulation of its ATPase activity by DNA); Saccharolobus solfataricus [Sakakibara 2009]

References:
[Singleton 2001] Singleton, M.R.; Scaife, S.; Raven, N.D.; Wigley, D.B. Crystallization and preliminary X-ray analysis of RecG, a replication-fork reversal helicase from Thermotoga maritima complexed with a three-way DNA junction (2001), Acta Crystallogr. Sect. D, 57, 1695-1696.
[Hyun 2008] Hyun, M.; Bohr, V.A.; Ahn B. Biochemical characterization of the WRN-1 RecQ helicase of Caenorhabditis elegans (2008), Biochemistry, 47, 7583-7593.
[Frick 2007] Frick, D.N. The hepatitis C virus NS3 protein: a model RNA helicase and potential drug target (2007), Curr. Issues Mol. Biol., 9, 1-20.
[Sidorova 2008] Sidorova, J.M. Roles of the Werner syndrome RecQ helicase in DNA replication (2008), DNA Repair, 7, 1776-1786.
[Bernstein 2003] Bernstein, D.A.; Zittel, M.C.; Keck, J.L. High-resolution structure of the E.coli RecQ helicase catalytic core (2003), EMBO J., 22, 4910-4921.
[Tuteja 1996] Tuteja, N.; Phan, T.N.; Tewari, K.K. Purification and characterization of a DNA helicase from pea chloroplast that translocates in the 3'-to-5' direction (1996), Eur. J. Biochem., 238, 54-63.
[Phan 2003] Phan, T.N.; Ehtesham, N.Z.; Tuteja, R.; Tuteja, N. A novel nuclear DNA helicase with high specific activity from Pisum sativum catalytically translocates in the 3'->5' direction (2003), Eur. J. Biochem., 270, 1735-1745.
[Collins 2003] Collins, R.; McCarthy, T.V. Purification and characterization of Thermus thermophilus UvrD (2003), Extremophiles, 7, 35-41.
[Ohhata 2001] Ohhata, T.; Araki, R.; Fukumura, R.; Kuroiwa, A.; Matsuda, Y.; Abe, M. Cloning, genomic structure and chromosomal localization of the gene encoding mouse DNA helicase RECQL5beta (2001), Gene, 280, 59-66.
[Shankar 2007] Shankar, J.; Tuteja, R. UvrD helicase of Plasmodium falciparum (2007), Gene, 410, 223-233.
[Naqvi 2003] Naqvi, A.; Tinsley, E.; Khan, S.A. Purification and characterization of the PcrA helicase of Bacillus anthracis (2003), J. Bacteriol., 185, 6633-6639.
[Ruiz-Maso 2006] Ruiz-Maso, J.A.; Anand, S.P.; Espinosa, M.; Khan, S.A.; del Solar, G. Genetic and biochemical characterization of the Streptococcus pneumoniae PcrA helicase and its role in plasmid rolling circle replication (2006), J. Bacteriol., 188, 7416-7425.
[Curti 2006] Curti, E.; Smerdon, S.J.; Davis, E.O. Characterization of the helicase activity and substrate specificity of Mycobacterium tuberculosis UvrD (2006), J. Bacteriol., 189, 1542-1555.
[Matson 1986] Matson, S.W. Escherichia coli helicase II (urvD gene product) translocates unidirectionally in a 3' to 5' direction (1986), J. Biol. Chem., 261, 10169-10175.
[Karow 1997a] Karow, J.K.; Chakraverty, R.K. Hickson, I.D.: The Bloom's syndrome gene product is a 3'-5' DNA helicase (1997), J. Biol. Chem., 272, 30611-30604.
[Bennett 1998] Bennett, R.J.; Sharp, J.A.; Wang, J.C. Purification and characterization of the Sgs1 DNA helicase activity of Saccharomyces cerevisiae (1998), J. Biol. Chem., 273, 9644-9650.
[Nakagawa 2001] Nakagawa, T.; Flores-Rozas, H.; Kolodner, R.D. The MER3 helicase involved in meiotic crossing over is stimulated by single-stranded DNA-binding proteins and unwinds DNA in the 3' to 5' direction. (2001), J. Biol. Chem., 276, 31487-31493.
[Brosh 2002] Brosh, R.M. Jr.; Waheed, J.; Sommers, J.A. Biochemical characterization of the DNA substrate specificity of Werner syndrome helicase (2002), J. Biol. Chem., 277, 23236-23245.
[Prakash 2005] Prakash, R.; Krejci, L.; van Komen, S.; Schürer, A.K.; Kramer, W.; Sung, P. Saccharomyces cerevisiae MPH1 gene, required for homologous recombination-mediated mutation avoidance, encodes a 3' to 5' DNA helicase (2005), J. Biol. Chem., 280, 7854-7860.
[Richards 2008] Richards, J.D.; Johnson, K.A.; Liu, H.; McRobbie, A.M.; McMahon, S.; Oke, M.; Carter, L.; Naismith, J.H.; White, M.F. Structure of the DNA repair helicase Hel308 reveals DNA binding and autoinhibitory domains (2008), J. Biol. Chem., 283, 5118-5126.
[Toseland 2009] Toseland, C.P.; Martinez-Senac, M.M.; Slatter, A.F.; Webb, M.R. The ATPase cycle of PcrA helicase and its coupling to translocation on DNA (2009), J. Mol. Biol., 392, 1020-1032.
[Smith 1998] Smith, R.H.; Kotin, R.M. The Rep52 gene product of adeno-associated virus is a DNA helicase with 3'-to-5' polarity (1998), J. Virol., 72, 4874-4881.
[Sakakibara 2009] Sakakibara, N.; Kelman, L.M.; Kelman, Z. Unwinding the structure and function of the archaeal MCM helicase (2009), Mol. Microbiol., 72, 286-296.
[Turchi 1992] Turchi, J.J.; Murante, R.S.; Bambara, R.A. DNA substrate specificity of DNA helicase E from calf thymus (1992), Nucleic Acids Res., 20, 6075-6080.
[Tuteja 1995] Tuteja, N.; Ochem, A.; Taneja, P.; Tuteja, R.; Skopac, D.; Falaschi, A. Purification and properties of human DNA helicase VI (1995), Nucleic Acids Res., 23, 2457-2463.
[Ozsoy 2001] Ozsoy, A.Z.; Sekelsky, J.J.; Matson, S.W. Biochemical characterization of the small isoform of Drosophila melanogaster RECQ5 helicase (2001), Nucleic Acids Res., 29, 2986-2993.
[Ozsoy 2003] Ozsoy, A.Z.; Ragonese, H.M.; Matson. S.W. Analysis of helicase activity and substrate specificity of Drosophila RECQ5 (2003), Nucleic Acids Res., 31, 1554-1564.
[Samuels 2009] Samuels, M.; Gulati, G.; Shin, J.H.; Opara, R.; McSweeney, E.; Sekedat, M.; Long, S.; Kelman, Z.; Jeruzalmi, D. A biochemically active MCM-like helicase in Bacillus cereus (2009), Nucleic Acids Res., 37, 4441-4452.
[Suntornthiticharoen 2006a] Suntornthiticharoen, P.; Petmitr, S.; Chavalitshewinkoon-Petmitr, P. Purification and characterization of a novel 3'-5' DNA helicase from Plasmodium falciparum and its sensitivity to anthracycline antibiotics (2006), Parasitology, 133, 389-398.
[Bagherieh-Najjar 2003] Bagherieh-Najjar, M.B.; de Vries, O.M.; Kroon, J.T.; Wright, E.L.; Elborough, K.M.; Hille, J.; Dijkwel, P.P. Arabidopsis RecQsim, a plant-specific member of the RecQ helicase family, can suppress the MMS hypersensitivity of the yeast sgs1 mutant (2003), Plant Mol. Biol., 52, 273-284.
[Pike 2009] Pike, A.C.; Shrestha, B.; Popuri, V.; Burgess-Brown, N.; Muzzolini, L.M.; Costantini, S.; Vindigni, A.; Gileadi, O. Structure of the human RECQ1 helicase reveals a putative strand-separation pin (2009), Proc. Natl. Acad. Sci. USA, 106, 1039-1044.
[Dixon 2000] Dixon, E.P.; Pahel, G.L.; Rocque, W.J.; Barnes, J.A.; Lobe, D.C.; Hanlon, M.H.; Alexander, K.A.; Chao, S.F.; Lindley, K.; Phelps, W.C. The E1 helicase of human papillomavirus type 11 binds to the origin of replication with low sequence specificity (2000), Virology, 270, 345-357.
[Monroe 2005] Monroe, D.S. Jr.; Leitzel, A.K.; Klein, H.L.; Matson, S.W. Biochemical and genetic characterization of Hmi1p, a yeast DNA helicase involved in the maintenance of mitochondrial DNA (2005), Yeast, 22, 1269-1286.
[Mukovnya 2008] Mukovnya, A.V.; Tunitskaya, V.L.; Khandazhinskaya, A.L.; Golubeva, N.A.; Zakirova, N.F.; Ivanov, A.V.; Kukhanova, M.K.; Kochetkov, S.N. Hepatitis C virus helicase/NTPase: an efficient expression system and new inhibitors (2008), Biochemistry (Moscow), 73, 660-668.
[Quaiser 2008] Quaiser, A.; Constantinesco, F.; White, M.; Forterre, P.; Elie, C. The Mre11 protein interacts with both Rad50 and the HerA bipolar helicase and is recruited to DNA following gamma irradiation in the archaeon Sulfolobus acidocaldarius (2008), BMC Mol. Biol., 9, 25.
[Dang 2011] Dang, H.Q.; Tran, N.Q.; Tuteja, R.; Tuteja, N. Promoter of a salinity and cold stress-induced MCM6 DNA helicase from pea (2011), Plant Signal. Behav., 6, 1006-1008.
[Tran 2011] Tran, N.Q.; Pham, X.H.; Tuteja, R.; Tuteja, N. Inhibition of unwinding and ATPase activities of pea MCM6 DNA helicase by actinomycin and nogalamycin (2011), Plant Signal. Behav., 6, 327-329.
[Balasingham 2012] Balasingham, S.; Zegeye, D.; Homberset, H.; Rossi, M.; Laerdahl, J.; Bohr, V.; Tonjum, T. Enzymatic activities and DNA substrate specificity of Mycobacterium tuberculosis DNA helicase XPB (2012), PLoS ONE, 7, e36960.
[Jiang 2007a] Jiang, P.X.; Wang, J.; Feng, Y.; He, Z.G. Divergent functions of multiple eukaryote-like Orc1/Cdc6 proteins on modulating the loading of the MCM helicase onto the origins of the hyperthermophilic archaeon Sulfolobus solfataricus P2 (2007), Biochem. Biophys. Res. Commun., 361, 651-658.
[Jiang 2007b] Jiang, P.X.; Feng, Y.; He, Z.G. Functional differentiation and cooperative interaction between two eukaryote-like archaeal Orc1/Cdc6 proteins on the replication origin (2007), Biochem. Biophys. Res. Commun., 364, 945-951.
[De Felice 2007] De Felice, M.; Aria, V.; Esposito, L.; De Falco, M.; Pucci, B.; Rossi, M.; Pisani, F.M. A novel DNA helicase with strand-annealing activity from the crenarchaeon Sulfolobus solfataricus (2007), Biochem. J., 408, 87-95.
[Liew 2011] Liew, L.P.; Bell, S.D. The interplay of DNA binding, ATP hydrolysis and helicase activities of the archaeal MCM helicase (2011), Biochem. J., 436, 409-414.
[Brewster 2010] Brewster, A.S.; Slaymaker, I.M.; Afif. S.A.; Chen, X.S. Mutational analysis of an archaeal minichromosome maintenance protein exterior hairpin reveals critical residues for helicase activity and DNA binding (2010), BMC Mol. Biol., 11, 62.
[Oyama 2009] Oyama, T.; Oka, H.; Mayanagi, K.; Shirai, T.; Matoba, K.; Fujikane, R.; Ishino, Y.; Morikawa, K. Atomic structures and functional implications of the archaeal RecQ-like helicase Hjm (2009), BMC Struct. Biol., 9, 2.
[Hong 2012] Hong, Y.; Chu, M.; Li, Y.; Ni, J.; Sheng, D.; Hou, G.; She, Q.; Shen, Y. Dissection of the functional domains of an archaeal Holliday junction helicase (2012), DNA Repair, 11, 102-111.
[Zhang 2008] Zhang, S.; Wei, T.; Hou, G.; Zhang, C.; Liang, P.; Ni, J.; Sheng, D.; Shen, Y. Archaeal DNA helicase HerA interacts with Mre11 homologue and unwinds blunt-ended double-stranded DNA and recombination intermediates (2008), DNA Repair, 7, 380-391.
[Li 2008] Li, Z.; Lu, S.; Hou, G.; Ma, X.; Sheng, D.; Ni, J.; Shen, Y. Hjm/Hel308A DNA helicase from Sulfolobus tokodaii promotes replication fork regression and interacts with Hjc endonuclease in vitro (2008), J. Bacteriol., 190, 3006-3017.
[Guo 2010] Guo, X.; Huang, L. A superfamily 3 DNA helicase encoded by plasmid pSSVi from the hyperthermophilic archaeon Sulfolobus solfataricus unwinds DNA as a higher-order oligomer and interacts with host primase (2010), J. Bacteriol., 192, 1853-1864.
[Carpentieri 2002] Carpentieri, F.; de Felice, M.; de Falco, M.; Rossi, M.; Pisani, F.M. Physical and functional interaction between the mini-chromosome maintenance-like DNA helicase and the single-stranded DNA binding protein from the crenarchaeon Sulfolobus solfataricus (2002), J. Biol. Chem., 277, 12118-12127.
[De Felice 2003] De Felice, M.; Esposito, L.; Pucci, B.; Carpentieri, F.; De Falco, M.; Rossi, M.; Pisani, F.M. Biochemical characterization of a CDC6-like protein from the crenarchaeon Sulfolobus solfataricus (2003), J. Biol. Chem., 278, 46424-46431.
[Pucci 2004] Pucci, B.; De Felice, M.; Rossi, M.; Onesti, S.; Pisani, F.M. Amino acids of the Sulfolobus solfataricus mini-chromosome maintenance-like DNA helicase involved in DNA binding/remodeling (2004), J. Biol. Chem., 279, 49222-49228.
[Rothenberg 2007] Rothenberg, E.; Trakselis, M.A.; Bell, S.D.; Ha, T. MCM forked substrate specificity involves dynamic interaction with the 5'-tail (2007), J. Biol. Chem., 282, 34229-34234.
[Moreau 2007] Moreau, M.J.; McGeoch, A.T.; Lowe, A.R.; Itzhaki, L.S.; Bell, S.D. ATPase site architecture and helicase mechanism of an archaeal MCM (2007), Mol. Cell., 28, 304-314.
[McGeoch 2005] McGeoch, A.T.; Trakselis, M.A.; Laskey, R.A.; Bell, S.D. Organization of the archaeal MCM complex on DNA and implications for the helicase mechanism (2005), Nat. Struct. Mol. Biol., 12, 756-762.
[Constantinesco 2004] Constantinesco, F.; Forterre, P.; Koonin, E.V.; Aravind, L.; Elie, C. A bipolar DNA helicase gene, herA, clusters with rad50, mre11 and nurA genes in thermophilic archaea (2004), Nucleic Acids Res., 32, 1439-1447.
[Barry 2007] Barry, E.R.; McGeoch, A.T.; Kelman, Z.; Bell, S.D. Archaeal MCM has separable processivity, substrate choice and helicase domains (2007), Nucleic Acids Res., 35, 988-998.
[Liu 2008] Liu, W.; Pucci, B.; Rossi, M.; Pisani, F.M.; Ladenstein, R. Structural analysis of the Sulfolobus solfataricus MCM protein N-terminal domain (2008), Nucleic Acids Res., 36, 3235-3243.
[Graham 2011] Graham, B.W.; Schauer, G.D.; Leuba, S.H.; Trakselis, M.A. Steric exclusion and wrapping of the excluded DNA strand occurs along discrete external binding paths during MCM helicase unwinding (2011), Nucleic Acids Res., 39, 6585-6595.
[Blackwood 2012] Blackwood, J.K.; Rzechorzek, N.J.; Abrams, A.S.; Maman, J.D.; Pellegrini, L.; Robinson, N.P. Structural and functional insights into DNA-end processing by the archaeal HerA helicase-NurA nuclease complex (2012), Nucleic Acids Res., 40, 3183-3196.
[Brewster 2008] Brewster, A.S.; Wang, G.; Yu, X.; Greenleaf, W.B.; Carazo, J.M.; Tjajadi, M.; Klein, M.G.; Chen, X.S. Crystal structure of a near-full-length archaeal MCM: functional insights for an AAA+ hexameric helicase (2008), Proc. Natl. Acad. Sci. USA, 105, 20191-20196.
[Miller 2014] Miller, J.M.; Arachea, B.T.; Epling, L.B.; Enemark, E.J. Analysis of the crystal structure of an active MCM hexamer (2014), Elife, 3, e03433.
[Suntornthiticharoen 2014] Suntornthiticharoen, P.; Srila, W.; Chavalitshewinkoon-Petmitr, P.; Limudomporn, P.; Yamabhai, M. Characterization of recombinant malarial RecQ DNA helicase (2014), Mol. Biochem. Parasitol., 196, 41-44.
[Schroepfer 2014] Schroepfer, S.; Kobbe, D.; Hartung, F.; Knoll, A.; Puchta, H. Defining the roles of the N-terminal region and the helicase activity of RECQ4A in DNA repair and homologous recombination in Arabidopsis (2014), Nucleic Acids Res., 42, 1684-1697.
[Bhattacharyya 2014] Bhattacharyya, B.; Keck, J.L. Grip it and rip it: structural mechanisms of DNA helicase substrate binding and unwinding (2014), Protein Sci., 23, 1498-1507.
[Thakur 2016] Thakur, M.; Kumar, M.B.; Muniyappa, K. Mycobacterium tuberculosis UvrB is a robust DNA-stimulated ATPase that also possesses structure-specific ATP-dependent DNA helicase activity (2016), Biochemistry, 55, 5865-5883 .
[De Falco 2018] De Falco, M.; Massa, F.; Rossi, M.; De Felice, M. The Sulfolobus solfataricus RecQ-like DNA helicase Hel112 inhibits the NurA/HerA complex exonuclease activity (2018), Extremophiles, 22, 581-589 .
[Nickens 2018] Nickens, D.G.; Rogers, C.M.; Bochman, M.L. The Saccharomyces cerevisiae Hrq1 and Pif1 DNA helicases synergistically modulate telomerase activity in vitro (2018), J. Biol. Chem., 293, 14481-14496 .
[Windgassen 2016] Windgassen, T.A.; Keck, J.L. An aromatic-rich loop couples DNA binding and ATP hydrolysis in the PriA DNA helicase (2016), Nucleic Acids Res., 44, 9745-9757 .
[Chojnacki 2018] Chojnacki, M.; Melendy, T. The human papillomavirus DNA helicase E1 binds, stimulates, and confers processivity to cellular DNA polymerase epsilon (2018), Nucleic Acids Res., 46, 229-241 .
[Bagchi 2018] Bagchi, D.; Manosas, M.; Zhang, W.; Manthei, K.A.; Hodeib, S.; Ducos, B.; Keck, J.L.; Croquette, V. Single molecule kinetics uncover roles for E. coli RecQ DNA helicase domains and interaction with SSB (2018), Nucleic Acids Res., 46, 8500-8515 .
[Ng 2015] Ng, A.J.; Walia, M.K.; Smeets, M.F.; Mutsaers, A.J.; Sims, N.A.; Purton, L.E.; Walsh, N.C.; Martin, T.J.; Walkley, C.R. The DNA helicase recql4 is required for normal osteoblast expansion and osteosarcoma formation (2015), PLoS Genet., 11, e1005160 .
[Li 2019] Li, Z.; Yin, S.; Sun, M.; Cheng, X.; Wei, J.; Gilbert, N.; Miao, J.; Cui, L.; Huang, Z.; Dai, X.; Jiang, L. DNA helicase RecQ1 regulates mutually exclusive expression of virulence genes in Plasmodium falciparum via heterochromatin alteration (2019), Proc. Natl. Acad. Sci. USA, 116, 3177-3182 .
[Rizvi 2016] Rizvi, I.; Choudhury, N.R.; Tuteja, N. Arabidopsis thaliana MCM3 single subunit of MCM2-7 complex functions as 3' to 5' DNA helicase (2016), Protoplasma, 253, 467-475 .
[Bokhari 2019] Bokhari, B.; Parvathaneni, S.; Sharma, S. Role of zinc-binding domains of RecQ helicases (2019), Helicases from All Domains of Life (Ed. Tuteja R.), 2019, 173-189 .
[Karow 1997b] Karow, J.K.; Chakraverty, R.K.; Hickson, I.D. The Blooms syndrome gene product is a 3'-5' DNA helicase (1997), J. Biol. Chem., 272, 30611-30614 .
[Capp 2009] Capp, C.; Wu, J.; Hsieh, T.S. Drosophila RecQ4 has a 3'-5' DNA helicase activity that is essential for viability (2009), J. Biol. Chem., 284, 30845-30852 .
[Takata 2013] Takata, K.; Reh, S.; Tomida, J.; Person, M.; Wood, R. Human DNA helicase HELQ participates in DNA interstrand crosslink tolerance with ATR and RAD51 paralogs (2013), Nat. Commun., 4, 2338 .
[Suntornthiticharoen 2006b] Suntornthiticharoen, P.; Petmitr, S.; Chavalitshewinkoon-Petmitr, P. Purification and characterization of a novel 3-5 DNA helicase from Plasmodium falciparum and its sensitivity to anthracycline antibiotics (2006), Parasitology, 133, 389-398 .
[Jung 2014] Jung, H.; Lee, J.; Choi, S.; Lee, H.; Ahn, B. Characterization of the Caenorhabditis elegans HIM-6/BLM helicase Unwinding recombination intermediates (2014), PLoS ONE, 9, e102402 .
[Georgescu 2017] Georgescu, R.; Yuan, Z.; Bai, L.; de Luna Almeida Santos, R.; Sun, J.; Zhang, D.; Yurieva, O.; Li, H.; ODonnell, M.E. Structure of eukaryotic CMG helicase at a replication fork and implications to replisome architecture and origin initiation (2017), Proc. Natl. Acad. Sci. USA, 114, E697-E706 .
[Chauhan 2017] Chauhan, M.; Tarique, M.; Tuteja, R. Plasmodium falciparum specific helicase 3 is nucleocytoplasmic protein and unwinds DNA duplex in 3' to 5' direction (2017), Sci. Rep., 7, 13146 .